# hsa-miR-4772-3p

Organism: Homo sapiens
Source: miRTarBase
Content: experimentally tested microRNA to target interactions; genes are those of the organism named

Weak evidence from HITS-CLIP, PMID 19536157 (11):
- ACOT2 (acyl-CoA thioesterase 2)
- CDH5 (cadherin 5)
- ENTHD1 (ENTH domain containing 1)
- GYG2 (glycogenin 2)
- HS3ST1 (heparan sulfate-glucosamine 3-sulfotransferase 1)
- JMJD4 (jumonji domain containing 4)
- METTL21A (methyltransferase 21A, HSPA lysine)
- RNF19B (ring finger protein 19B)
- SPTLC3 (serine palmitoyltransferase long chain base subunit 3)
- TRUB2 (TruB pseudouridine synthase family member 2)
- TXNDC12 (thioredoxin domain containing 12)

Weak evidence from HITS-CLIP, PMID 23313552 (9):
ANGPTL3, CAMK2N1, CNDP1, CTPS1, MOG, PSMB9, PTCHD3, USP37, ZNF267

Weak evidence from HITS-CLIP, PMID 23706177 (1):
A1BG

Weak evidence from HITS-CLIP, PMID 23824327 (263):
SRARP, BPNT1, PDLIM3, KCMF1, KRABD2, COX20, RRP1B, ZNF431, XRCC2, METTL14, MCTS1, SLC25A51, ZNF799, FAM20B, SLC10A6, MED7, USHBP1, IBA57, RAB9A, COA8, GJD3, FAM153B, AQR, FADS1, PTCD3,
EXOSC10, DBF4, ZNF730, C6orf132, GK5, GNB4, PHAX, VSIG1, MPZ, CENPM, LIAS, HMGB1, TMEM168, ZKSCAN1, PDE4C, FXN, DIS3L, PPP5D1P, MTMR10, NQO2, TIPE1, POC1A, KIAA1586, RBM48, FAM177A1,
ZBTB25, ATF7IP, GSTM3, DCAF10, CXorf38, ALDOA, HCFC2, SOX7, CDKN3, ZNF561, TMIGD2, MAP7, GNPNAT1, ALDH6A1, MTA3, TSPAN6, ZNF430, FITM2, TTR, ABCB5, PRKAR2A, SERPINA4, MTO1, FGFR1, TRIM65,
LUC7L2, PACS1, ARHGEF39, RAD51L3-RFFL, HYPK, RNF115, AKR7A2, SLC1A5, FGFR1OP2, PEX5L, HSD17B12, KLHL7, TCF23, RACGAP1, RSPH3, ETS1, OGFOD1, HM13, MESD, FAABTP, ZNF546, PDGFRA, SPATA21, MYOZ3, CDK9,
SSBP2, C8orf17, KDM2B, NOM1, RBM4B, PROSER2, ZNF551, FAM120AOS, FOXK1, LRRC3C, C3, NXPE2, ZNF665, GPR155, FFAR2, SPOP, STEEP1, ZNF655, BPTF, RAB11FIP1, TIMM29, ZNF487, USP14, SERF2, PLA2G12A,
PLEKHM3, CTCFL, PCDHA6, ABHD2, IL10RB, IGSF6, ZNF384, DENND5B, BMPR2, ZNF101, NPTXR, IFNE, PRPF4, EMCN, MYLK3, KDM5A, ORC6, GP2, FAM229B, LINC02902, RSBN1L, ATAD3C, ZNF621, DNAJB13, FADS6,
ANKS4B, UROS, ZNF135, UBXN7, NMNAT1, A2ML1, EDARADD, RTTN, RELCH, TSHZ2, DNAAF10, DHTKD1, LSM10, H2AC12, ORAI2, SCO1, CYP2B6, WIPF3, KLF8, NIPAL1, TNFRSF13B, LRP10, ZNF207, HES2, DDX19B,
IL17RA, KCNK6, INKA2, CFAP300, SP2, PDE6A, CAVIN4, BHMT2, KIAA1614, UGGT1, BCL11B, PNPT1, LRRC8B, GPR82, HPSE, MAVS, RFFL, CMBL, BMP7, CYCS, SNRPD1, ZNF439, NUP93, RABAC1, DNAJC22,
ZNF829, FMC1-LUC7L2, G6PC1, RAB40B, QRSL1, ZNF85, SRSF7, RNF222, MICA, ARSK, ALG1, MELK, SP110, POFUT4, PEX26, SYNRG, IRAK4, HINFP, TXNL1, SERPING1, POLR2D, GLYAT, PI4K2B, FPR1, IFNAR1,
ZNF320, SLC38A9, SLC71A3P, LDHA, ATG14, ITPRIPL1, CAPZA2, SEMA5A, ZNF333, CISD2, NWD1, HEYL, GARIN1A, TIMELESS, TRMT10B, SLC30A5, ARHGAP29, GDE1, CIAO1, PGBD4, ZKSCAN4, LRIG2, LINC00598, ST3GAL2, ZNF566,
BMPR1A, LINC00632, IDE, PSMB2, TRPM7, TRIM66, THEM4, MRNIP, MAPKBP1, PRR11, NKAP, BET1L, LILRA2

Weak evidence from HITS-CLIP, PMID 24906430 (3):
- IDS (iduronate 2-sulfatase)
- RHBDL2 (rhomboid like 2)
- SYAP1 (synapse associated protein 1)

Weak evidence from HITS-CLIP, PMID 27418678 (3):
- GJA9 (gap junction protein alpha 9)
- SET (SET nuclear proto-oncogene)
- SLC16A10 (solute carrier family 16 member 10)

Weak evidence from PAR-CLIP, PMID 20371350 (4):
ERCC8, MSL2, RNF11, SEC23B

Weak evidence from PAR-CLIP, PMID 21572407 (4):
- ARL8A (ARF like GTPase 8A)
- CNKSR3 (CNKSR family member 3)
- MED12L (mediator complex subunit 12L)
- TXLNG (taxilin gamma)

Weak evidence from PAR-CLIP, PMID 22012620 (6):
PPIC HIC2 EXOC8 GATA6 AVL9 ARHGEF17

Weak evidence from PAR-CLIP, PMID 22100165 (2):
- MAPT (microtubule associated protein tau)
- NRAS (NRAS proto-oncogene, GTPase)

Weak evidence from PAR-CLIP, PMID 22291592 (1):
- PRKD3 (protein kinase D3)

Weak evidence from PAR-CLIP, PMID 23446348 (3):
GPR158, IL5, ZNF180

Weak evidence from PAR-CLIP, PMID 23592263 (3):
MATR3, MPDU1, PSMA1

Weak evidence from PAR-CLIP, PMID 24398324 (2):
SNRK DCTN5

Weak evidence from PAR-CLIP, PMID 26701625 (3):
DENND6A, CXCL14, CFL1

Weak evidence from PAR-CLIP, PMID 27292025 (14):
- GTPBP10 (GTP binding protein 10)
- GMEB1 (glucocorticoid modulatory element binding protein 1)
- GTF3C6 (general transcription factor IIIC subunit 6)
- TPRG1L (tumor protein p63 regulated 1 like)
- BRMS1L (BRMS1 like transcriptional repressor)
- TARS2 (threonyl-tRNA synthetase 2, mitochondrial)
- SPPL2A (signal peptide peptidase like 2A)
- SIGLEC9 (sialic acid binding Ig like lectin 9)
- ROMO1 (reactive oxygen species modulator 1)
- DFFA (DNA fragmentation factor subunit alpha)
- GOLGA2 (golgin A2)
- ZNF106 (zinc finger protein 106)
- TIRAP (TIR domain containing adaptor protein)
- TCEANC2 (transcription elongation factor A N-terminal and central domain containing 2)
